hydroxymethylpyrimidine salvage

Source: MetaCyc pathway diagram

Identifier: PWY-6910

Processes:
1. ATP + 4-amino-2-methyl-5-pyrimidinemethanol => H+ + HMP-P + ADP
   catalysed by: 4-amino-2-methyl-5-phosphomethylpyrimidine kinase; THI21; ThiD; THI20; ThiD (inhibited by pyridoxine); PdxK (inhibited by 4-amino-2-methyl-5-pyrimidinemethanol, pyridoxine)
2. HMP-P + ATP => ADP + HMP-PP
   catalysed by: ThiD; THI21; THI20; 4-amino-2-methyl-5-phosphomethylpyrimidine kinase
